Type: antibody

Targets:
notch receptor 2 [NOTCH2] (antibody, binding, selective; pKd 10.0; human)
notch receptor 3 [NOTCH3] (antibody, binding, selective; pKd 9.9; human)

Ligand: tarextumab